Activated, NMDA receptor
Key event 1351, AOP-Wiki

Level of organisation: Molecular
Upstream events: Increased, glutamate
Downstream events: Increased, intracellular sodium (Na+)

Part of:
- Molecular events lead to epilepsy (AOP 215, as key event)
- presynaptic neuron 1 activation to epilepsy (AOP 230, as key event)